Automatic matches of the figure's words to Homo sapiens gene names (unchecked): SCLY, SEPHS2, SELENOP, SELENOT, SELENOK, MSRB1, SELENOW
Automatic matches of the figure's words to Mus musculus gene names (unchecked): Scly, Sephs2, Selenop, Selenot, Selenok, Msrb1, Selenow

Caption: Potential mechanism of how Se deficiency impacts Se metabolism and contributes to cardiovascular diseases. Se acquired through the diet can go through the trans-selenation pathway and be directly converted to Sec, becoming hydrogen selenide. In cases of low Se, stress-responsive selenoprotein synthesis may be affected. Those selenoproteins with known function in the heart are shown above but it is still unknown how some of these proteins contribute to the development of cardiovascular disease in cases of Se deficiency. Decreased levels of Se may negatively impact redox regulation, thyroid hormone metabolism, and calcium flux while increasing atherogenesis and oxidative stress. This, in turn, may lead to several cardiovascular diseases, including heart failure, myocardial infarction, cardiomyopathy, and atherosclerosis. Red arrows indicate processes and proteins that are decreased while green arrows indicate processes that are increased during Se deficiency. Black arrows point to known relationships, and dashed gray lines indicate the relationships that have not been established yet in the heart. The “?” indicates mechanisms that have not been determined. Se, selenium; Sec, selenocysteine; HSe–, hydrogen selenide; SEPHS2, selenophosphate synthetase 2; GPX, glutathione peroxidase; TXNRDs, thioredoxin reductases; DIO, iodothyronine deiodinases; SELENOP, selenoprotein P; SELENOT, selenoprotein T; SELENOK, selenoprotein K; MSRB1, methionine sulfoxide reductase B1; SELENOW, selenoprotein W. Heart was used from Servier Medical Art (smart.servier.com).
Paper: The Impact of Selenium Deficiency on Cardiovascular Function. Briana K. Shimada, et al. Int J Mol Sci. 2021 Oct;22(19):10713. PMC8509311, F1
Pathway figure: Impact of Selenium Deficiency on Cardiovascular Function
